L-methionine biosynthesis via salvage pathway in Salmonella schwarzengrund (strain CVM19633)

Class: Amino-acid biosynthesis

Sub-pathway: S-methyl-5-thio-alpha-D-ribose 1-phosphate from S-methyl-5'-thioadenosine (hydrolase route)
Step 1 of 2: 5'-methylthioadenosine/S-adenosylhomocysteine nucleosidase, gene mtnN (SeSA_A0230), UniProt B4TXR1, EC 3.2.2.9
  S-adenosyl-L-homocysteine + H2O = S-(5-deoxy-D-ribos-5-yl)-L-homocysteine + adenine [RHEA:17805]
  S-methyl-5'-thioadenosine + H2O = 5-(methylsulfanyl)-D-ribose + adenine [RHEA:13617]
  5'-deoxyadenosine + H2O => 5-deoxy-D-ribose + adenine [RHEA:29859]
  Evidence for the pathway: by sequence model
